Organism: Escherichia coli K-12 MG1655
General function: response to pH
Specific function: Probable amino-acid or metabolite transport protein.

Gene Ontology
Function: amino acid transmembrane transport; antiporter activity; integral component of plasma membrane; L-alpha-amino acid transmembrane transport; L-amino acid transmembrane transporter activity; L-amino acid transport; response to pH

Protein: Inner membrane transport protein YbaT (ybaT, b0486, UniProt P77400)